T-box(Ser) regulon
Bacillus subtilis subsp. subtilis str. 168, RegPrecise 3

Biological process: Amino acid metabolism
Effector: Ser-tRNA
Regulator family: RF00230
Regulog: T-box(Ser) - Bacillales
Regulator type: RNA regulatory element
Size: 1 genes in 1 operons
Method: comparative genomics reconstruction; positions are relative to the first gene's start codon

Regulated operons:
- serS. Element: GAAAAGCGTTGATAG... at -268 (score 139). Genes: serS (BSU00130): Seryl-tRNA synthetase (EC 6.1.1.11).
